L-phenylalanine degradation in Burkholderia pseudomallei (strain 1106a)

Class: Amino-acid degradation

Sub-pathway: acetoacetate and fumarate from L-phenylalanine
Step 4 of 6: Homogentisate 1,2-dioxygenase, gene hmgA (BURPS1106A_3213), UniProt A3NYN0, EC 1.13.11.5
  homogentisate + O2 = 4-maleylacetoacetate + H(+) [RHEA:15449]
  Cofactors: Fe cation
  Evidence for the pathway: by sequence model
